Reaction: 3-dehydro-Deoxycholate (MNXM1091752) + NADP(+) (MNXM5) + 2 H2O (WATER) = O2 (MNXM735438) + deoxycholate (MNXM738432) + NADPH (MNXM738702)
Not balanced or not checked.
Compounds:
- 3-dehydro-Deoxycholate (MNXM1091752; biggM:3dhdchol)
- NADP(+) (MNXM5; chebi:58349), C21H25N7O17P3, charge -3, SMILES NC(=O)C1=CC=C[N+]([C@@H]2O[C@H](COP(=O)([O-])OP(=O)([O-])OC[C@H]3O[C@@H](N4C=NC5=C4N=CN=C5N)[C@H](OP(=O)([O-])[O-])[C@@H]3O)[C@@H](O)[C@H]2O)=C1
- H2O (WATER; mnx:WATER), H2O, charge 0, SMILES [H]O[H]
- O2 (MNXM735438; chebi:15379), O2, charge 0, SMILES O=O
- deoxycholate (MNXM738432; chebi:23614), C24H39O4, charge -1, SMILES C[C@H](CCC(=O)[O-])[C@H]1CC[C@H]2[C@@H]3CC[C@@H]4C[C@H](O)CC[C@]4(C)[C@H]3C[C@H](O)[C@]12C
- NADPH (MNXM738702; chebi:57783), C21H26N7O17P3, charge -4, SMILES NC(=O)C1=CN([C@@H]2O[C@H](COP(=O)([O-])OP(=O)([O-])OC[C@H]3O[C@@H](N4C=NC5=C4N=CN=C5N)[C@H](OP(=O)([O-])[O-])[C@@H]3O)[C@@H](O)[C@H]2O)C=CC1

The same reaction in each source database:
- BiGG: 2 H2O H2O + Nicotinamide adenine dinucleotide phosphate + 3-dehydro-Deoxycholate = H+ + Nicotinamide adenine dinucleotide phosphate - reduced + O2 O2 + Deoxycholate

Names: 3-dehydro-deoxycholic acid formation

Source identifiers: BiGG 3DHDCAS
MetaNetX MNXR153916
